Schematic diagram of GDF15 activating the PI3K/AKT and MAPK pathway in cervical cancer progression
GDF15 promotes the proliferation of cervical cancer cells by phosphorylating AKT1 and Erk1/2 through the receptor ErbB2. Shan Li, et al. J Exp Clin Cancer Res. 2018;37:80. PMC5894198, Fig. 8

The Schematic diagram of GDF15 activating the PI3K/AKT and MAPK pathway in cervical cancer progression. GDF15 promotes cell proliferation and tumor formation in cervical cancer by which GDF15 forms a protein complex with ErbB2 and activates PI3K/AKT and MAPK pathways and reveals the mechanism about the change of cell cycle associated molecules such as p21, CDK4/CyclinD1, CDK2/CylinE1

Automatic matches of the figure's words to Homo sapiens gene names (unchecked): GDF15, ERBB2, AKT1, MYC, CDK4, CCND1, CDK2, CCNE1
